Fear circuitry subserving unconditioned and conditioned fear derived from animal data
Toward an Account of Clinical Anxiety Predicated on Basic, Neurally-Mapped Mechanisms of Pavlovian Fear-Learning: The Case for Conditioned Overgeneralization. Shmuel Lissek. Depress Anxiety. ;29(4):257-263. PMC4194209, F1

Schematic of fear circuitry subserving unconditioned and conditioned fear derived from animal data. (A) Solid black arrows mark the processing path for an inherently aversive unconditioned stimulus (US: e.g., electric shock) which activates the input and output nodes of the amygdala, culminating in the behavioral, endocrine, and autonomic constituents of the fear response. (B) The light grey processing path subserves acquisition of conditioned fear, ensuing when a neutral conditioned stimulus (CS+) causes the release of glutamate in LA neurons in close temporal proximity to US-induced depolarization of these same neurons. The co-occurrence of this glutamate release and depolarization results in a cascade of intracellular processes in the La (release of Ca2+ which binds to NMDA receptors → excitation of protein kinases [e.g., MAPK] → activation of transcription factors [CREB] → synthesis of RNA and protein) which then makes new proteins used, in part, to increase the amygdala’s sensitivity to the CS+. (C) Broken arrows delineate extinction of conditioned fear, whereby repeated presentations of the CS+ in the absence of the US weakens the conditioned fear response. This weakening is thought to ensue when an mPFC-ITC mediated inhibition of the central nucleus of the amygdala outcompetes the excitatory pathway formed during acquisition. (D) Denoted by compound arrows is the processing path for discrimination of conditioned fear to a conditioned safety cue (CS-) with perceptual resemblance to the CS+. Sensory and affective discrimination of CS− from CS+ begins with higher order processing of CS− in the sensory cortex. Next the hippocampus may perform a schematic match between the cortical representation of the previously encountered CS+ and that of the currently presented CS−. With sufficient mismatch, the hippocampus initiates pattern separation resulting in activation of the mPFC, which then inhibits fear by activating a group of inhibitory, intercalated (ITC) neurons in the amygdala. La = lateral nucleus of the amygdala; Ce = central nucleus of the amygdala; Ca2+ = calcium; NMDAR = N-Methyl-D-aspartic acid receptor; MAPK = Mitogen-activated protein kinase; CREB = cAMP response element-binding transcription factor; BST = bed nucleus of the stria terminalis; PAG = periaqueductal gray; RPC = reticularis pontis caudalis; hypo = hypothalamus; = excitatory connections; = inhibitory connections.
